MNXR101398: Mannotriose transport via ABC transporter

Reaction: Mannotriose (beta-1,4) (MNXM147143) [side 1] + H(+) (MNXM1) [side 1] + ADP (MNXM40333) [side 1] + phosphate (MNXM9) [side 1] = Mannotriose (beta-1,4) (MNXM147143) [side 2] + ATP (MNXM3) [side 1] + H2O (WATER) [side 1]
Mass and charge balanced. Transport between compartments.

The same reaction in each source database:
- BiGG MANTRabc (Mannotriose transport via ABC transporter): ADP C10H12N5O10P2 [cytosol] + H+ [cytosol] + Phosphate [cytosol] + Mannotriose (beta-1,4) [cytosol] = ATP C10H12N5O13P3 [cytosol] + H2O H2O [cytosol] + Mannotriose (beta-1,4) [extracellular]
